PIM3: pathway-derived functional interactions
Reactome functional interaction network. Organism: Homo sapiens.

- PIM3 is acted on by [expression control] TFAP2A.